MNXR203262: reaction in the MetaNetX namespace

Reaction: reduced [NADPH--hemoprotein reductase] (MNXM1090405) + tyramine (MNXM603) + O2 (MNXM735438) = oxidized [NADPH--hemoprotein reductase] (MNXM1090406) + dopamine (MNXM205) + H2O (WATER)
Not balanced or not checked.
Compounds:
- reduced [NADPH--hemoprotein reductase] (MNXM1090405; rheaG:11964)
- tyramine (MNXM603; chebi:327995), C8H12NO, charge 1, SMILES [NH3+]CCC1=CC=C(O)C=C1
- O2 (MNXM735438; chebi:15379), O2, charge 0, SMILES O=O
- oxidized [NADPH--hemoprotein reductase] (MNXM1090406; rheaG:11965)
- dopamine (MNXM205; chebi:59905), C8H12NO2, charge 1, SMILES [NH3+]CCC1=CC=C(O)C(O)=C1
- H2O (WATER; mnx:WATER), H2O, charge 0, SMILES [H]O[H]

The same reaction in each source database:
- Rhea 80963: tyramine + reduced [NADPH--hemoprotein reductase] + O2 = dopamine + oxidized [NADPH--hemoprotein reductase] + H2O + H(+)
